Relations of Homo sapiens HSFY1 in Comparative Toxicogenomics Database, through Pathway Commons

HSFY1 is affected by aflatoxin B1 [PMID 27153756].